Pathway figure: Indirect effects of viruses on the apoptotic pathway through deregulation of cellular miRNAsmiR-2861 increased the apoptosis of cervical cancer cells through the PI3K/AKT pathway by targeting EGFR
Paper: Cell death pathways and viruses: Role of microRNAs. Javid Sadri Nahand, et al. Mol Ther Nucleic Acids. 2021 Jun 4;24:487-511. PMC8056183, F1
Text mining of the figure suggests these Homo sapiens genes: DNMT1, SMAD2, SMAD3, FADD, TRADD, TRAF2, SRC, SMAD7, SMURF2, MIR2861, PTEN, SMAD4, BAD, BAX, BCL2
Text mining of the figure suggests these Mus musculus genes: Fasl, Dnmt1, Smad2, Smad3, Fadd, Tradd, Traf2, Rip, Src, Smad7, Smurf2, Mir2861, Pten, Smad4, Bad, Bax, Bcl2

Caption: Indirect effects of viruses on the apoptotic pathway through deregulation of cellular miRNAsmiR-2861 increased the apoptosis of cervical cancer cells through the PI3K/AKT pathway by targeting EGFR. HPV16 E6 is able to downregulate the miR-2861 expression level and can contribute to tumor development. Moreover, HPV-16 E6/DNMT1 can suppress miR-23b expression and contribute to apoptosis resistance through the blocking inhibitory effect of miR-23b on c-MET. EBV-LMP-1 protects B cell lymphoma from rituximab-induced apoptosis via miR-155-mediated Akt activation and upregulation of Mcl-1. LMP1 can increase miR-21 to promote the resistance of nasopharyngeal carcinoma cells to cisplatin-induced apoptosis by suppressing PDCD4 and Fas-L. HBV infection can also lead to the induction of apoptosis via the upregulation of miR-194-5p expression in vitro. miR-194-5p-mediated suppression of cFLIP expression strongly sensitizes HepG2 cells to undergo apoptosis in response to a physiological stimulus. The transforming growth factor β (TGF-β) signaling pathway, a major intercellular signaling pathway in mammalian cells, plays a key role in regulating many cellular processes, such as cell proliferation, differentiation, and apoptosis. TGF-β signaling is known to depend on the formation of Smad2/3-Smad4 transcription regulatory complexes. EBV LMP-2A inhibits the expression level of Smad2 through regulating miR-155-5p in gastric cancer cell lines and inhibits apoptosis. Rotavirus infection leads to up-regulation of TGF-β, which may lead to early apoptosis thus preventing virus progression. However, rotavirus counteracts this by upregulation of miR-142-5p. Rotavirus NSP5 upregulates miR-142-5p, which targets several components of the TGF-β signaling pathway. The mitochondrial pathway of apoptosis is dependent on the BCL-2 (B cell CLL/lymphoma 2) family of proteins for the efficient release of pro-apoptotic factors from the mitochondrial intermembrane space. The BCL-2 family is divided into three groups based on their primary function: (1) anti-apoptotic proteins (BCL-2, BCL-XL, BCL-W, MCL-1, BFL-1/A1); (2) pro-apoptotic pore formers (BAX, BAK, BOK); and (3) pro-apoptotic BH3-only proteins (e.g., BAD, BID, BIK, BIM). miR-503 and miR-15a/16 can target the 3′ UTR of Bcl-2 and inhibit hepatocellular carcinoma cell growth. However, HCV NS5A and HBV mRNA decrease miR-503 and miR-15a/16 expression, respectively, and increase Bcl-2 expression, which leads to a decrease in apoptosis.
